A compound

[Properties]
  Formula: C24H28N2O9S3
  Exact mass: 584.0957
  Mol weight: 584.69

[Reactions]
  dTDP-4-hydroxyamino-4,6-dideoxy-alpha-D-glucose + Calicheamicinone <=> dTDP + this compound (R11417, EC 2.4.1.-)
  dTDP-4-deoxy-4-thio-alpha-D-digitoxose + this compound <=> dTDP + 4-Deoxy-4-thio-alpha-D-digitoxosyl-calicheamicin T0 (R11418, EC 2.4.1.-)

[Pathways]
  Biosynthesis of enediyne antibiotics (map01059)
  Metabolic pathways (map01100)
  Biosynthesis of secondary metabolites (map01110)

[Modules]
  Calicheamicin biosynthesis, calicheamicinone => calicheamicin (M00833)

This compound is Calicheamicin T0.
KEGG compound C21338

[Cross-references]
  PubChem: 319902577
  PDB-CCD: C0T[PDBj]
